Main mechanisms of miR-31 in oral squamous cell carcinoma (OSCC)
MicroRNA-31: a pivotal oncogenic factor in oral squamous cell carcinoma. Xiaojiao Lin, et al. Cell Death Discov. 2022;8:140. PMC8964740, F2

miR-31 exerts its central roles in OSCC by constituting a complex network with the direct target genes (e.g. RhoA, FIH, ACOX1, VEGF, SIRT3, LATS2, KANK1, and NUMB) and the signaling cascades (e.g. ERK-MMP9 cascade, Hippo pathway, Wnt signaling, and MCT1/MCT4 regulatory cascade). RhoA= ras homolog family member A; EMT = epithelial-to-mesenchymal transition; FIH = factors inhibiting HIF; hTERT = human telomerase reverse transcriptase; VEGF = vascular endothelial growth factor; PGE2 = prostaglandin E2; ACOX1 = acyl-CoA oxidase 1; ROS = reactive oxygen species; SIRT3 = silent information regulator 3; LATS2 = large tumor suppressor kinase 2; KANK1 = KN motif and ankyrin repeat domain-containing protein 1; CASC2 = long non-coding RNA cancer susceptibility candidate 2; WLS = wntless; NUMB = NUMB endocytic adaptor protein.

Candidate Homo sapiens genes, from OCR of the figure and alias matching: LATS2, WLS, RHOA, MIR31, EGFR, NUMB, SIRT3
